Schematic portrayal of the possible mechanisms of mifepristone as a chemo-sensitizing agent for glioblastoma
Mifepristone Repurposing in Treatment of High-Grade Gliomas. Monserrat Llaguno-Munive, et al. Front Oncol. 2021;11:606907. PMC7930566, F2

Schematic portrayal of the possible mechanisms of mifepristone as a chemo-sensitizing agent for glioblastoma. Mifepristone decrease the level of anti-apoptotic protein Bcl-2 and increase the levels of pro-apoptotic protein Bax leading to apoptosis. Mifepristone has also been found to inhibit the expression of VEGF and block the function of drug transporting proteins such as P-gp and MRP. Another mechanism involved in the mifepristone-induced sensitization to temozolomide is the modulation of the expression of the MGMT enzyme, it has been reported that mifepristone reduces the expression of the MGMT protein in combination with temozolomide, leading to apoptosis. As described elsewhere, mifepristone decreases the growth of stem cells by inhibiting the Wnt/β-catenin signaling pathway, which involves glucocorticoid receptors and increasing the miRNA-153.

Text mining of the figure suggests these Homo sapiens genes: BAX, BCL2, MGMT
